Organism: Pseudomonas aeruginosa PAO1
Location: Cytoplasmic

Protein: conserved hypothetical protein (PA2630); also called ycfD